Oxidative phosphorylation in Geophagus steindachneri (Red hump earth eater)

Class: Energy metabolism

Member: Cytochrome c oxidase subunit 1, gene mt-co1, UniProt P29645, EC 7.1.1.9
  4 Fe(II)-[cytochrome c] + O2 + 8 H(+)(in) => 4 Fe(III)-[cytochrome c] + 2 H2O + 4 H(+)(out) [RHEA:11436]
  Cofactors: heme, Cu cation
  Location: Mitochondrion inner membrane; Multi-pass membrane protein
  Evidence for the pathway: by similarity
